Category: NF-kappa B signaling pathway
Organism: Homo sapiens
Source: CPAD, pathway category

Members (79):
- ANO1, ANXA2, AURKA, AXL, BIRC3, BIRC7, BMI1, BMP2, CCL18, CCN1, CCN2, CCR7, CD40, CDH17, CIAPIN1, CUEDC2, CUL4A, CXCL12, DACT1, DDX20, EFEMP1, FADD, FKBP5, GKN1, GLI1, GOLPH3, GPR87, GSK3B, HMGB1, HSPB1, HTRA1, ID2, IL33, IMP3, KCNH2, KLF5, MAFIP, MALT1, MAP3K14, MCC, MT2A, MUC13, NOTCH4, PAK4, PDGFD, PDPK1, PEBP1, PIK3R3, PINX1, PLCE1
- PRDX3, PTEN, PTGS2, RCAN1, RDX, RELA, RELB, RPS3, SLC16A1, SNAI1, SND1, SPP1, SQSTM1, STOML2, TAB3, TGFA, TGM2, TIFA, TLR2, TLR4, TNFAIP1, TNFRSF12A, TNFRSF8, TNFSF13, TP53, TRIM13, TRIM14, URGCP, YBX1